# HAD-like hydrolase superfamily, PHOSPHO
Organism: Homo sapiens
Source: UniProt family, family

Members (2):
PHOSPHO1, PHOSPHO2